Dimethylallyl diphosphate biosynthesis in Botryococcus braunii (Green alga)

Class: Isoprenoid biosynthesis

Sub-pathway: dimethylallyl diphosphate from (2E)-4-hydroxy-3-methylbutenyl diphosphate
Step 1 of 1: 4-hydroxy-3-methylbut-2-enyl diphosphate reductase, chloroplastic, gene HDR, UniProt A0A2Z5WA18, EC 1.17.7.4
  dimethylallyl diphosphate + 2 oxidized [2Fe-2S]-[ferredoxin] + H2O = (2E)-4-hydroxy-3-methylbut-2-enyl diphosphate + 2 reduced [2Fe-2S]-[ferredoxin] + 2 H(+) [RHEA:24825] PMID:29725892
  isopentenyl diphosphate + 2 oxidized [2Fe-2S]-[ferredoxin] + H2O = (2E)-4-hydroxy-3-methylbut-2-enyl diphosphate + 2 reduced [2Fe-2S]-[ferredoxin] + 2 H(+) [RHEA:24488] PMID:29725892
  Cofactors: [4Fe-4S] cluster
  Location: Plastid, chloroplast stroma
  Function: Enzyme of the plastid non-mevalonate pathway for isoprenoid biosynthesis that converts 1-hydroxy-2-methyl-2-(E)-butenyl 4-diphosphate into isopentenyl diphosphate (IPP) and dimethylallyl diphosphate (DMAPP).
  Evidence for the pathway: curator inference
